iIS312: *Lysine Biosynthesis
Organism: Trypanosoma cruzi Dm28c
1 reaction and 2 genes.

1. Lysyl-tRNA synthetase (LYSTRS), EC 6.1.1.6
   ATP C10H12N5O13P3 + L-Lysine + TRNA(Lys) -> AMP C10H12N5O7P + L-Lysine-tRNA (Lys) + Diphosphate  (cytosol)
   Genes: TCDM_06264 or TCDM_08178

Genes: TCDM_06264, TCDM_08178